Reaction: UDP-N-acetyl-alpha-D-galactosamine (MNXM1100890) + Globoside (homo sapiens) (MNXM1104520) = UDP (MNXM1102128) + Alpha GalNAc globoside (homo sapiens) (MNXM7051)
Not balanced or not checked.

The same reaction in each source database:
- BiGG: H+ + Alpha GalNAc globoside (homo sapiens) + UDP C9H11N2O12P2 = Globoside (homo sapiens) + UDP-N-acetyl-D-galactosamine
- BiGG: Globoside (homo sapiens) + UDP-N-acetyl-D-galactosamine = Alpha GalNAc globoside (homo sapiens) + H+ + UDP C9H11N2O12P2

Names: Globoside alpha-1,3-N-acetylgalactosaminyltransferase 1; N-acetylgalactosaminidase, alpha-

Source identifiers: BiGG GBGT1, BiGG NAGAly
MetaNetX MNXR100055
